all-trans-8'-Apo-beta-carotenal (cpd20975) in ModelSEED biochemistry

formula C30H40O, charge 0, mass 416.0; SMILES CC1=C(/C=C/C(C)=C/C=C/C(C)=C/C=C/C=C(C)/C=C/C=C(\C)C=O)C(C)(C)CCC1; InChIKey DFMMVLFMMAQXHZ-DOKBYWHISA-N

Synonyms: 8'-Apo-beta-caroten-8'-al; 8'-Apo-beta-carotenal; 8'-apo-beta,psi-caroten-8'-al; 8'-apo-beta-carotenal; 8'Apo-beta,psi-carotenal; Apocarotenal; C Orange 16; C.I. Food Orange 6

KEGG C19728; MetaCyc CPD-7206; ChEBI 53154

Consumed in:
- O2 + all-trans-8'-Apo-beta-carotenal => Retinal + (2E,4E,6E)-2,6-Dimethylocta-2,4,6-trienedial (rxn16443, EC 1.13.11.75, 1.14.99.41)
- O2 + all-trans-8'-Apo-beta-carotenal => beta-Ionone + (2E,4E,6E,8E,10E,12E)-2,6,11-trimethyltetradeca-2,4,6,8,10,12-hexaenedial (rxn24505, EC 1.14.99.-)
- O2 + all-trans-8'-Apo-beta-carotenal => 13'-apo-beta-carotenone + 14,8'-diapocarotene-14,8'-dial (rxn40628, EC 1.13.11.82)